Reaction: 3-hydroxy-5-oxohexanoyl-CoA:acetate CoA-transferase
KEGG reaction R07832

Equation:
3-Hydroxy-5-oxohexanoate + Acetyl-CoA <=> 3-Hydroxy-5-oxohexanoyl-CoA + Acetate

Compounds:
Acetyl-CoA (C00024, C23H38N7O17P3S)
Acetate (C00033, C2H4O2)
3-Hydroxy-5-oxohexanoate (C16272, C6H10O4)
3-Hydroxy-5-oxohexanoyl-CoA (C16273, C27H44N7O19P3S)

Substrate-product pairs:
Acetyl-CoA / Acetate (RC00012)
3-Hydroxy-5-oxohexanoate / 3-Hydroxy-5-oxohexanoyl-CoA (RC00014)

Pathways:
Aminobenzoate degradation (map00627)
Microbial metabolism in diverse environments (map01120)

Enzymes:
acetate CoA-transferase (EC 2.8.3.8)

Orthologs:
acetate CoA/acetoacetate CoA-transferase alpha subunit (atoD, K01034): E. coli atoD
acetate CoA/acetoacetate CoA-transferase beta subunit (atoA, K01035): E. coli atoA
acetate CoA-transferase (ydiF, K19709): E. coli ydiF
